Eumelanin (cpd17923) in ModelSEED biochemistry

formula C25H8N3O13R, charge -4; SMILES *C1=c2cc(C(=O)[O-])[nH]c2=C(c2c(O)c(O)c(C(=O)c3cc(C(=O)[O-])[nH]c3C(=O)[O-])c3[nH]c(C(=O)[O-])cc23)C(=O)C1=O

Synonyms: eu-melanin

KEGG C17937; MetaCyc CPD-12379

Formed in:
- O2 + Indole-5,6-quinone <=> H2O + Eumelanin (rxn15499)
- 5,6-Indolequinone-2-carboxylic acid <=> Eumelanin (rxn15631)
- CPD-12378 <=> Eumelanin (rxn21834)